1,4-alpha-D-glucan maltohydrolase
KEGG reaction R02112

[Equation]
Starch <=> Dextrin + Maltose

[Compounds]
Maltose (C00208, C12H22O11)
Starch (C00369, (C12H20O10)n)
Dextrin (C00721, (C12H20O10)n)

[Pathways]
Starch and sucrose metabolism (map00500)
Metabolic pathways (map01100)
Biosynthesis of secondary metabolites (map01110)

[Enzymes]
alpha-amylase (EC 3.2.1.1)
glucan 1,4-alpha-maltohydrolase (EC 3.2.1.133)
beta-amylase (EC 3.2.1.2)

[Orthologs]
alpha-amylase (AMY, amyA, K01176): human 124905666, 124905668, 128966568, 128966570, AMY1A, AMY1B, AMY1C, AMY2A, AMY2B; Arabidopsis AMY3, AMY2, AMY1; E. coli amyA, malS
beta-amylase (K01177): Arabidopsis BAM6, BAM7, BAM1, BAM2, BAM5, CT-BMY, BMY2
cyclomaltodextrinase / maltogenic alpha-amylase / neopullulanase (cd, ma, K01208)
maltose alpha-D-glucosyltransferase / alpha-amylase (treS, K05343)
maltogenic alpha-amylase (amyM, K05992)
alpha-amylase (K07405)

[Comment]
ec 3.2.1.1 and 3.2.1.133 form alpha-maltose
ec 3.2.1.2 forms beta-maltose
